Caption: The PGs biosynthetic pathway. In response to different types of stimuli (hormones or cytokines), phospholipase A2 is activated to produce AA from membrane phospholipids. Free AA can be metabolized by the COX-2 enzyme to produce PGs H2 (PGH2). PGH2 is then converted into prostanoids through the action of various synthases differentially expressed in cells. PG, Prostaglandins; TX, Thromboxane; NSAIDs, Nonsteroidal anti-inflammatory drugs; COX-2, Cyclooxygenase-2; iPGES, inducible Prostaglandin synthase; TxA2, Thromboxane A2; PGF2α, Prostaglandin F2α; PGI2, Prostaglandin I2; PGE2, Prostaglandin E2.
Paper: COX-2 Inhibition Reduces Brucella Bacterial Burden in Draining Lymph Nodes. Aurélie Gagnaire, et al. Front Microbiol. 2016;7:1987. PMC5149544, F1
Pathway figure: The PGs biosynthetic pathway
